Organism: Pseudomonas aeruginosa PAO1
Location: Cytoplasmic
General function: regulation of transcription, DNA-templated
Specific function: sequence-specific DNA binding transcription factor activity

## Gene Ontology
Function: sequence-specific DNA binding transcription factor activity
Process: regulation of transcription, DNA-templated

Protein: probable transcriptional regulator (PA3594)